MetaCyc pathway: adenosine deoxyribonucleotides de novo biosynthesis

3 reactions in ModelSEED biochemistry, ordered through shared intermediates.

1. rxn45359 | unnamed reaction | ADP => ATP + dADP
2. rxn00839 | ATP:dADP phosphotransferase | ATP + dADP <=> ADP + dATP | EC 2.7.4.6; dG'0 1.5 +/- 0.5 kcal/mol (eQuilibrator)
3. rxn19077 | ADPREDUCT-RXN.c | H2O + dADP + Ox-Thioredoxin <=> ADP + Red-Thioredoxin | EC 1.17.4.1

Classes: Adenosine Deoxyribonucleotide De Novo Biosynthesis; Purine Deoxyribonucleotide De Novo Biosynthesis; Purine Nucleotide De Novo Biosynthesis; Purine Nucleotide Salvage; 2'-Deoxyribonucleotide Biosynthesis; Purine Nucleotide Biosynthesis; Nucleoside and Nucleotide Biosynthesis

Contained in: adenosine deoxyribonucleotides de novo biosynthesis II; superpathway of adenosine nucleotides de novo biosynthesis I; superpathway of adenosine nucleotides de novo biosynthesis II; superpathway of purine nucleotide salvage; superpathway of purine nucleotides de novo biosynthesis I; superpathway of purine nucleotides de novo biosynthesis II; superpathway of histidine, purine, and pyrimidine biosynthesis